MNXR163053: Metabolism (Formation/Degradation) of TrpGluGly

Reaction: glycine + L-glutamate + L-tryptophan = Tryptophanyl-Glutamyl-Glycine + 2 H2O
Mass and charge balanced.
Compounds:
- glycine (MNXM29; chebi:57305), C2H5NO2, charge 0, SMILES [NH3+]CC(=O)[O-]
- L-glutamate (MNXM741173; chebi:29985), C5H8NO4, charge -1, SMILES [NH3+][C@@H](CCC(=O)[O-])C(=O)[O-]
- L-tryptophan (MNXM741553; chebi:57912), C11H12N2O2, charge 0, SMILES [NH3+][C@@H](CC1=CNC2=C1C=CC=C2)C(=O)[O-]
- Tryptophanyl-Glutamyl-Glycine (MNXM744929; biggM:trpglugly), C18H21N4O6, charge -1, SMILES N[C@H](CC1=CNC2=C1C=CC=C2)C(=O)N[C@@H](CCC(=O)[O-])C(=O)NCC(=O)O
- H2O (WATER; mnx:WATER), H2O, charge 0, SMILES [H]O[H]

The same reaction in each source database:
- BiGG TRPGLUGLYr (Metabolism (Formation/Degradation) of TrpGluGly): L-Glutamate + Glycine + L-Tryptophan = 2 H2O H2O + Tryptophanyl-Glutamyl-Glycine
- VMH TRPGLUGLYr: 2 Water + Tryptophanyl-Glutamyl-Glycine => L-glutamate + Glycine + L-tryptophan
